Relations of Homo sapiens KCNJ11 in HumanCyc, through Pathway Commons
The pairs below are inferred automatically from reactions and complexes. Any citations are for those, not for the pair itself.

KCNJ11 catalyses a step that follows the step catalysed by SLC24A1 [PMID 9478004, 9856482, 10662833, 11294880, 12379639, 15034580 and 5 more].
KCNJ11 catalyses a step that precedes the step catalysed by SLC24A1.
KCNJ11 controls transport of the chemical potassium(1+) [PMID 9023774, 9230439, 9452476, 9831708, 10025409, 10219239 and 51 more].